Involvement of microRNAs (miRNAs) in epithelial-mesenchymal transition (EMT)-related metastasis
MicroRNAs Associated With HBV Infection And HBV-related HCC. Kun-Lin Xie, et al. Theranostics. 2014;4(12):1176-1192. PMC4183996, Figure 4

Involvement of microRNAs (miRNAs) in epithelial-mesenchymal transition (EMT)-related metastasis. miRNAs can regulate EMT by acting on several EMT-related pathways, including transforming growth factor-β (TGF-β) signaling, receptor tyrosine kinase (RTK)-mediated pathways, and Wnt/β-catenin signaling. miR-140-5p can directly target TGF-β receptor 1, miR-122 can target Ras homolog family member A (RHOA), and miR-192 and miR-200 can negatively regulate zinc finger E-box 1 (ZEB1) and ZEB2, respectively, thus inhibiting TGF-β-mediated metastasis. The RTK-related pathways, including the Ras-Raf-MEK-ERK cascades and phosphatidylinositol 3-kinase (PI3K)-Akt pathway, are also regulated by miRNAs. miR-1, miR-23b, miR-34a, and miR-148a can target c-Met, a RTK for hepatocyte growth factor (HGF). MiR-199a/b-3P can target p21 protein (Cdc42/Rac)-activated kinase 4 (PAK4), subsequently inhibiting Raf-MEK-ERK cascades. On the contrary, phosphatase and tensin homolog (PTEN) can be negatively regulated by miR-21 and miR-29a, and miR-222 and miR-222 simultaneously target PP2A. miR-148a can also negatively regulate pre-B cell leukemia transcription factor-interacting protein (HPIP), an activator of both ERK and AKT. Moreover, miR-148a can target Wnt1 mRNA, thus blocking EMT mediated by Wnt/β-catenin-signaling in hepatocellular carcinoma. EGF: epidermal growth factor; FGF: fibroblast growth factor. Arrows indicate an activating effect of miRNAs on their targets, whereas the bars indicate an inhibitory effect. Green miRNA: upregulated; Red miRNA: downregulated.

Possible Homo sapiens genes, matched automatically to the figure's text: HGF, EGF, RHOA, SMAD2, SMAD3, PTEN, GSK3B, CTNNB1, CDH1, CDH2, ZEB2, ZEB1
